# Inositol hexakisphosphate kinase 1 (Kinase, IP6K1, UniProt F1N7H3)

Organism: not recorded
EC: 2.7.-.-

## Reactions catalysed
Myo-inositol hexakisphosphate + Adenosine triphosphate => 5-Diphosphoinositol pentakisphosphate + Adenosine diphosphate